Relations of Homo sapiens OR2W3 in Comparative Toxicogenomics Database, through Pathway Commons

OR2W3 is affected by S-(1,2-dichlorovinyl)-L-cysteine [PMID 35811015]; aflatoxin B1 [PMID 27153756]; ammonium hexachloroplatinate [PMID 19527780]; benzo[a]pyrene [PMID 27901495]; cadmium atom [PMID 35301059]; crocidolite asbestos [PMID 17331233]; disodium selenite [PMID 18175754]; fenfluramine [PMID 22140631]; hexamethylene diisocyanate [PMID 19527780]; lipopolysaccharide [PMID 35811015]; malathion [PMID 37047231]; potassium chromate [PMID 22714537]; sunitinib [PMID 31533062]; trimellitic anhydride [PMID 19527780].